Glycan: (Glc)4
KEGG glycan G08241

Properties
- Mass: 666.6
- Composition: (Glc)4

Cross-references
- CCSD
- GlyTouCan: G21401UQ
- JCGGDB: JCGG-STR013843
